Organism: Pseudoalteromonas atlantica (strain T6c / ATCC BAA-1087)

Member: Pimeloyl-[acyl-carrier protein] methyl ester esterase, gene bioH (Patl_4230), UniProt Q15N09, EC 3.1.1.85
  6-carboxyhexanoyl-[ACP] methyl ester + H2O = 6-carboxyhexanoyl-[ACP] + methanol + H(+) [RHEA:42700]
  Location: Cytoplasm
  Evidence for the pathway: by sequence model

Sub-pathway: biotin from 7,8-diaminononanoate
Step 2 of 2: Biotin synthase, gene bioB (Patl_2557), UniProt Q15SR5, EC 2.8.1.6
  (4R,5S)-dethiobiotin + (sulfur carrier)-SH + 2 reduced [2Fe-2S]-[ferredoxin] + 2 S-adenosyl-L-methionine = (sulfur carrier)-H + biotin + 2 5'-deoxyadenosine + 2 L-methionine + 2 oxidized [2Fe-2S]-[ferredoxin] [RHEA:22060]
  Cofactors: [4Fe-4S] cluster, [2Fe-2S] cluster
  Evidence for the pathway: by sequence model

Pathway: biotin biosynthesis (cofactor biosynthesis) in Pseudoalteromonas atlantica (strain T6c / ATCC BAA-1087).
